Caption: Allopregnanolone synthesis pathway. 3βHSD, 3beta‐hydroxysteroid dehydrogenase
Paper: Neurosteroid involvement in threatened preterm labour. Sahruh Turkmen, et al. Endocrinol Diabetes Metab. 2021 Apr;4(2):e00216. PMC8029533, F1
Pathway figure: Allopregnanolone synthesis pathway
